Pathway figure: A Trojan-Horse Peptide-Carboxymethyl-Cytidine Antibiotic from Bacillus amyloliquefaciens
Paper: A Trojan-Horse Peptide-Carboxymethyl-Cytidine Antibiotic from Bacillus amyloliquefaciens. Marina Serebryakova, et al. J Am Chem Soc. 2016 Dec 7;138(48):15690-15698. PMC5152938, S1

Caption: N-terminal residues of MccA (MLKIRKVKIVRAQNGHYT) are denoted as R for clarity.
